Relations of Homo sapiens NR2F6 in PhosphoSitePlus, through Pathway Commons

NR2F6 has its phosphorylation controlled by PRKCA [PMID 18701084]; PRKCD [PMID 18701084]; PRKCQ [PMID 18701084].